Fibrosis
Organism: Homo sapiens
Source: DisGeNet, disease

Members (44):
- ADCY5, ADRA2A, ADRA2C, ADRB2, AGT, AKT1, ALB, ANGPT1, ATM, ATP6AP2, CCND2, CHRNA1, COL1A1, COL1A2, COL3A1, CSF3, CYP19A1, DCN, FECH, GPX4, HMOX1, IL1B, IL1RN, IL4, KLK1, LEPR, MAP2K7, NPR1, PDGFB, PDGFD, PIK3CG, PTGS2, REN, SIRT1, SLC27A2, SOD2, SPHK1, STAT3, TAC1, TGFB1, THBS1, THG1L, TLR4, TNF